# 4-Dodecylphenol
KEGG compound C14245

Properties:
* Formula: C18H30O
* Exact mass: 262.2297
* Mol weight: 262.4302

Classification:
* Lipids > PK  Polyketides > PK15 Phenolic lipids > PK1501 Alkyl phenols and derivatives

Cross-references:
* CAS: 104-43-8
* PubChem: 7847055
* ChEBI: 34402
* NIKKAJI: J104.968B
